Organism: Homo sapiens
Source: Phospho.ELM

Substrates and sites (1):
- CCR5 (C-C motif chemokine receptor 5): S336 IFQQEAPERASSVYTRSTGEQ; S337 FQQEAPERASSVYTRSTGEQE; S342 PERASSVYTRSTGEQEISVGL; PMID 10085131, 12403770

Kinase or kinase group: GRK-3
